Pathway: tetrahydrofolate interconversion
Organism: Rhodopseudomonas palustris (strain HaA2)

Class: One-carbon metabolism

Member: Bifunctional protein FolD, gene folD (RPB_0108), UniProt Q2J3Z0, EC 1.5.1.5, 3.5.4.9
  (6R)-5,10-methylene-5,6,7,8-tetrahydrofolate + NADP(+) = (6R)-5,10-methenyltetrahydrofolate + NADPH [RHEA:22812]
  (6R)-5,10-methenyltetrahydrofolate + H2O = (6R)-10-formyltetrahydrofolate + H(+) [RHEA:23700]
  Evidence for the pathway: by sequence model
Member: Serine hydroxymethyltransferase, gene glyA (RPB_2634), UniProt Q2IWS4, EC 2.1.2.1
  (6R)-5,10-methylene-5,6,7,8-tetrahydrofolate + glycine + H2O = (6S)-5,6,7,8-tetrahydrofolate + L-serine [RHEA:15481]
  Cofactors: pyridoxal 5'-phosphate
  Location: Cytoplasm
  Evidence for the pathway: by sequence model
